Organism: Homo sapiens
Source: kinase.com, group

Members (43):
1. ACVR1, ACVR1B, ACVR1C, ACVR2A, ACVR2B, ACVRL1, AMHR2, ANKK1, ARAF, BMPR1A, BMPR1B, BMPR2, BRAF, ILK, IRAK1, IRAK2, IRAK3, IRAK4, KSR1, KSR2, LIMK1, LIMK2, LRRK1, LRRK2, MAP3K10, MAP3K11, MAP3K12, MAP3K13, MAP3K20, MAP3K21, MAP3K7, MAP3K9, MLKL, RAF1, RIPK1, RIPK2, RIPK3, RIPK4, TESK1, TESK2, TGFBR1, TGFBR2, TNNI3K

Category: TKL